EIF5A hypusination in Saccharolobus islandicus (strain M.14.25 / Kamchatka #1) (Sulfolobus islandicus)

Class: Protein modification

Member: Probable deoxyhypusine synthase, gene dys (M1425_1256), UniProt C3MYN2, EC 2.5.1.46
  [eIF5A protein]-L-lysine + spermidine = [eIF5A protein]-deoxyhypusine + propane-1,3-diamine [RHEA:33299]
  Cofactors: NAD(+)
  Evidence for the pathway: by sequence model
